Reaction: Selenium <=> Selenite
KEGG reaction R03602

Equation:
Selenium <=> Selenite

Compounds:
- Selenium (C01529, Se)
- Selenite (C05684, SeO3)

Comment:
- incomplete reaction (unidentified electron-acceptor)
